PRO1 (SGD:S000002708)
Organism: Saccharomyces cerevisiae S288C
Type: Gene Ontology causal activity model

Annotated activities:
- PRO1 has glutamate 5-kinase activity [PMID 2824433]
- PRO1 acts in ribophagy [PMID 27442630]
- PRO1 acts in L-proline biosynthetic process [PMID 12513997]
Other statements:
- PRO1 (located in cytoplasm) [PMID 14562095]
- PRO1 (located in cytosol) [PMID 25112878]